Adipose Tissue
Rostock disease maps (immune cells, liver, lysosome). Organism: Homo sapiens.

Steps:
1. vldl2 (APOB:TAG:APOE) => vldl-remnant (APOB:APOE:fats (TAG) {family}) + TAG [white Adipocyte] (catalysed by APOE and VLDLR [white Adipocyte])
2. TAG [white Adipocyte] activates LEP [white Adipocyte] (PMID 17210919)
3. TAG [white Adipocyte] => fatty acids (catalysed by lipolysis [white Adipocyte]; PMID 29357123)
4. TAG [white Adipocyte] => fatty acids [white Adipocyte] (catalysed by LPL [white Adipocyte])
5. TAG [white Adipocyte] inhibits ADIPOQ [white Adipocyte] (tags:probabilistic; PMID 22450341)
6. TAG [white Adipocyte] inhibits Leanness [white Adipocyte] (tags:probabilistic)
7. TAG [white Adipocyte] activates METRNL [white Adipocyte]
8. LEP [white Adipocyte] => LEP (inhibited by ADIPOQ; PMID 27040995, 33904786)
9. fatty acids [white Adipocyte] => TAG [white Adipocyte] (catalysed by lipogenesis [white Adipocyte]; PMID 30016852, 28462693, 17210919)
10. ADIPOQ [white Adipocyte] => ADIPOQ (transport)
11. Leanness [white Adipocyte] activates ILC2 environment [ILC2]
12. Leanness [white Adipocyte] activates eosinophil environment [Eosinophil]
13. APOE gene [Adipocyte nucleus] => APOE mRNA [Adipocyte nucleus] (transcription; catalysed by PAPRG [white Adipocyte], Leanness [white Adipocyte], starvation; inhibited by obesity [white Adipocyte]; PMID 32087284)
14. IL5 [ILC2] => IL5 (transport; catalysed by ILC2 environment [ILC2]; PMID 23420878)
15. IL5 activates IL5R (IL5RA:CSF2RB) [Eosinophil] (PMID 21436399)
16. IL5R (IL5RA:CSF2RB) [Eosinophil] activates eosinophil survival [Eosinophil] (PMID 21436399)
17. IL4 [Eosinophil] => IL4 [Eosinophil] (transport; catalysed by eosinophil survival [Eosinophil] and eosinophil environment [Eosinophil]; PMID 21436399)
18. APOE mRNA [Adipocyte nucleus] => APOE [white Adipocyte] (translation)
19. APOE [white Adipocyte] => APOE (transport)
20. METRNL [white Adipocyte] => APOA1 (transport)
21. vldl-remnant (APOB:APOE:fats (TAG) {family}) => ldl (APOB:fats (TAG:Cholesterol) {family}) + APOE
22. INS activates INSR [white Adipocyte]
23. INSR [white Adipocyte] inhibits lipolysis [white Adipocyte]
24. INSR [white Adipocyte] activates insulin resistance [white Adipocyte]
25. ADIPOQ gene [Adipocyte nucleus] => ADIPOQ mRNA [Adipocyte nucleus] (transcription; catalysed by INSR [white Adipocyte]; PMID 22450341)
26. INSR [white Adipocyte] activates lipogenesis [white Adipocyte]
27. insulin resistance [white Adipocyte] inhibits INSR [white Adipocyte] (tags:probabilistic)
28. insulin resistance [white Adipocyte] inhibits ADIPOQ [white Adipocyte] (tags:probabilistic; PMID 22450341)
29. ADIPOQ mRNA [Adipocyte nucleus] => ADIPOQ [white Adipocyte] (translation)
30. PPARG [white Adipocyte] inhibits insulin resistance [white Adipocyte] (PMID 37987033)
31. TAG => TAG [white Adipocyte] (transport; catalysed by APOB and LRP1 [white Adipocyte]; PMID 29357123)
32. Cholesterol => Cholesterol (transport)
33. β-hydroxybutyrat => β-hydroxybutyrat [white Adipocyte] (PMID 27040995)
34. Vitamin E => vitamin e
35. vitamin e => vitamin e [white Adipocyte] (transport)
36. vitamin e [white Adipocyte] => vitamin e
37. Vitamin D => vitamin d
38. vitamin d => vitamin d [white Adipocyte] (transport)
39. vitamin d [white Adipocyte] => vitamin d (transport)
40. Vitamin K => vitamin k
41. vitamin k => vitamin k [white Adipocyte] (transport)
42. vitamin k [white Adipocyte] => vitamin k (transport)
43. VLDLR gene [Adipocyte nucleus] => VLDLR mRNA [Adipocyte nucleus] (transcription; catalysed by PAPRG [white Adipocyte]; PMID 21924248)
44. VLDLR mRNA [Adipocyte nucleus] => VLDLR [white Adipocyte] (translation)
45. LPL gene [Adipocyte nucleus] => LPL mRNA [Adipocyte nucleus] (transcription; catalysed by PAPRG [white Adipocyte]; PMID 21924248)
46. LPL mRNA [Adipocyte nucleus] => LPL [white Adipocyte] (translation)
47. LRP1 gene [Adipocyte nucleus] => LRP1 mRNA [Adipocyte nucleus] (transcription; catalysed by PAPRG [white Adipocyte]; PMID 21924248)
48. LRP1 mRNA [Adipocyte nucleus] => LRP1 [white Adipocyte] (translation)
49. LIPE gene [Adipocyte nucleus] => LIPE mRNA [Adipocyte nucleus] (transcription; catalysed by PAPRG [white Adipocyte]; PMID 21924248)
50. LIPE mRNA [Adipocyte nucleus] => LIPE [white Adipocyte] (translation)
51. active vitamin d => active vitamin d [white Adipocyte] (transport)
52. active vitamin d [white Adipocyte] => active vitamin d (transport)

Genes: IL5RA, CSF2RB, APOB, APOE, APOA1, LPL, INS, LEP, INSR, ADIPOQ, IL4, IL5, PPARG, VLDLR, LRP1, LIPE, METRNL

Small molecules and drugs: Cholesterol, EPA, DHA, arachidonic acid, Vitamin K, Vitamin E, Vitamin A, Vitamin D, TAG, cholesterol esters, fatty acids, vitamin e, vitamin d, vitamin k, active vitamin d, β-hydroxybutyrat

Outcomes and processes: Leanness, lipolysis, lipogenesis, insulin resistance, ILC2 environment, eosinophil environment, eosinophil survival, starvation, obesity